Curated chemical-gene interactions, Comparative Toxicogenomics Database
Organism: Sus scrofa

Interactions in context:
- the compound inhibits the reaction [AGT protein results in decreased expression of NOS3 mRNA] (PMID 17717927)
- the compound inhibits the reaction [AGT protein results in decreased expression of NOS3 protein] (PMID 17717927)

Compound: tanshinone (MeSH C021751)
